Methylglyoxal degradation in Francisella tularensis subsp. tularensis (strain SCHU S4 / Schu 4)

Class: Secondary metabolite metabolism

Sub-pathway: (R)-lactate from methylglyoxal
Step 2 of 2: Hydroxyacylglutathione hydrolase, gene gloB (FTT_1405c), UniProt Q5NF43, EC 3.1.2.6
  an S-(2-hydroxyacyl)glutathione + H2O = a 2-hydroxy carboxylate + glutathione + H(+) [RHEA:21864]
  Cofactors: Zn(2+)
  Function: Thiolesterase that catalyzes the hydrolysis of S-D-lactoyl-glutathione to form glutathione and D-lactic acid.
  Evidence for the pathway: by sequence model
